MNXR196859: reaction in the MetaNetX namespace

Reaction: malonyl-CoA + anthocyanin A3 = anthocyanin A5 + CoA
Mass and charge balanced.
EC numbers: 2.3.1

The same reaction in each source database:
- MetaCyc RXN-15331: arabidopsis anthocyanin A3 + malonyl-CoA => arabidopsis anthocyanin A5 + coenzyme A
- Rhea 72871: anthocyanin A3 + malonyl-CoA = anthocyanin A5 + CoA
